AML;MDS
Organism: Homo sapiens
Source: CancerGeneCensus, tumour types somatic

Members (4):
ARHGAP26, CEBPA, MN1, PRDM16